mmu-miR-673-5p
Mus musculus, miRTarBase

Content: experimentally tested microRNA to target interactions; genes are those of the organism named

Weak evidence from HITS-CLIP, PMID 19536157 (1):
Tmem178b

Weak evidence from HITS-CLIP, PMID 21258322 (9):
- Ccl9 (C-C motif chemokine ligand 9)
- Cxcr2 (C-X-C motif chemokine receptor 2)
- Fzd5 (frizzled class receptor 5)
- Pcdhb5 (protocadherin beta 5)
- Rprd1a (regulation of nuclear pre-mRNA domain containing 1A)
- Slco5a1 (solute carrier organic anion transporter family, member 5A1)
- Smim17 (small integral membrane protein 17)
- Thap2 (THAP domain containing, apoptosis associated protein 2)
- Ttyh1 (tweety family member 1)

Weak evidence from HITS-CLIP, PMID 23142080 (3):
Jph1, Cblb, Sox11

Weak evidence from HITS-CLIP, PMID 23597149 (2):
Atp5mc3, Lifr

Weak evidence from HITS-CLIP, PMID 25083871 (4):
- Epha4 (Eph receptor A4)
- Lsm6 (LSM6 homolog, U6 small nuclear RNA and mRNA degradation associated)
- Mkrn2 (makorin, ring finger protein, 2)
- Mrpl57 (mitochondrial ribosomal protein L57)
